Relations of Homo sapiens ATP6V1H in Recon X, through Pathway Commons
The pairs below are inferred automatically from reactions and complexes. Any citations are for those, not for the pair itself.

ATP6V1H catalyses a step that follows the step catalysed by ABTB2 [PMID 1657986, 10224039, 12054464, 12628346]; AQP8 [PMID 10224039, 12628346, 15749715]; CA1 [PMID 120192, 234739, 1554744, 2169869, 3080418, 4994926 and 21 more]; CA12 [PMID 7574487, 10224039, 11101628, 11172051, 11676494, 12628346 and 1 more]; CA13 [PMID 120192, 234739, 1554744, 2169869, 3080418, 4994926 and 21 more]; CA2 [PMID 120192, 234739, 1554744, 2169869, 3080418, 4994926 and 21 more]; CA3 [PMID 120192, 234739, 1554744, 2169869, 3080418, 4994926 and 21 more]; CA4 [PMID 7574487, 10224039, 11101628, 11172051, 11676494, 12628346 and 1 more]; CA7 [PMID 120192, 234739, 1554744, 2169869, 3080418, 4994926 and 21 more]; CA9 [PMID 7574487, 10224039, 11101628, 11172051, 11676494, 12628346 and 1 more]; CAT [PMID 1657986, 10224039, 12054464, 12628346]; ITPA [PMID 10224039, 10727395, 12628346]; NME1 [PMID 9572882, 9916796, 9924799, 10224039, 10888887, 12628346 and 3 more]; NME1-NME2 [PMID 10224039, 12628346]; NME2 [PMID 9572882, 9916796, 9924799, 10224039, 10888887, 12628346 and 3 more]; NME3 [PMID 9572882, 9916796, 10224039, 10888887, 12628346, 18157129 and 2 more]; NME4 [PMID 9098850, 9572882, 9916796, 10224039, 10888887, 12628346 and 3 more]; NME5 [PMID 9572882, 9916796, 10224039, 10888887, 12628346, 18157129 and 2 more]; NME6 [PMID 9572882, 9916796, 10224039, 10888887, 12628346, 18157129 and 2 more]; NME7 [PMID 9572882, 9916796, 10224039, 10888887, 12628346, 18157129 and 2 more]; NUDT2 [PMID 7767787, 9479504, 10224039, 12628346]; PKLR [PMID 1896471, 2040271, 3126495, 10224039, 11960989, 12628346 and 5 more]; PKM [PMID 1896471, 2040271, 3126495, 10224039, 11960989, 12628346 and 5 more]; SGPL1 [PMID 1459, 8132483, 10224039, 12628346, 14598172, 18406340]; SLC25A19 [PMID 10224039, 11226231, 12628346].
ATP6V1H catalyses a step that follows the step catalysed by SLC25A4 [PMID 2648994, 5840415, 5857365, 9587671, 10224039, 11809823 and 4 more]; SLC5A1 [PMID 2490366, 8063771, 10224039, 11024018, 11034615, 12628346 and 1 more]; TMEM54 [PMID 10224039, 12628346].
ATP6V1H catalyses a step that precedes the step catalysed by AK1 [PMID 40615, 10224039, 11912132, 12628346, 17662945]; AK5 [PMID 9434148, 10224039, 12628346]; AK7 [PMID 10224039, 12628346]; GUK1 [PMID 177353, 211390, 6248551, 8663313, 10224039, 12628346 and 1 more]; MTAP [PMID 2543672, 3091600, 6785752, 10224039, 12628346, 16000004 and 2 more]; NME1 [PMID 9572882, 9916796, 9924799, 10224039, 10888887, 12628346 and 3 more]; NME1-NME2 [PMID 10224039, 12628346]; NME2 [PMID 9572882, 9916796, 9924799, 10224039, 10888887, 12628346 and 3 more]; NME3 [PMID 9572882, 9916796, 10224039, 10888887, 12628346, 18157129 and 2 more]; NME4 [PMID 9098850, 9572882, 9916796, 10224039, 10888887, 12628346 and 3 more]; NME5 [PMID 9572882, 9916796, 10224039, 10888887, 12628346, 18157129 and 2 more]; NME6 [PMID 9572882, 9916796, 10224039, 10888887, 12628346, 18157129 and 2 more]; NME7 [PMID 9572882, 9916796, 10224039, 10888887, 12628346, 18157129 and 2 more]; PKLR [PMID 1896471, 2040271, 3126495, 10224039, 11960989, 12628346 and 5 more]; PKM [PMID 1896471, 2040271, 3126495, 10224039, 11960989, 12628346 and 5 more]; PYGB [PMID 2667896, 3346228, 10224039, 10949035, 12628346, 17662945]; PYGL [PMID 2667896, 3346228, 10224039, 10949035, 12628346, 17662945]; PYGM [PMID 2667896, 3346228, 10224039, 10949035, 12628346, 17662945]; RRM1 [PMID 10224039, 12628346, 14729598]; RRM2 [PMID 10224039, 12628346, 14729598]; SGPL1 [PMID 1459, 8132483, 10224039, 12628346, 14598172, 18406340]; SLC25A4 [PMID 2648994, 5840415, 5857365, 9587671, 10224039, 11809823 and 4 more]; TMEM54 [PMID 10224039, 12628346].
ATP6V1H controls consumption of ATP(4-) [PMID 10224039, 12628346, 17662945]; water [PMID 10224039, 12628346, 17662945].
ATP6V1H controls production of ADP [PMID 10224039, 12628346]; hydrogenphosphate [PMID 10224039, 12628346, 17662945]; proton [PMID 10224039, 12628346].
ATP6V1H is in a complex with ATP6V0B [PMID 14681455, 32001091, 33065002]; ATP6V0C [PMID 14681455, 32001091, 33065002]; ATP6V0D1; ATP6V0E1; ATP6V1A [PMID 14681455, 32001091, 33065002]; ATP6V1B1; ATP6V1B2; ATP6V1C1; ATP6V1C2; ATP6V1D [PMID 14681455, 32001091, 33065002]; ATP6V1E1; ATP6V1E2; ATP6V1F [PMID 14681455, 32001091, 33065002]; ATP6V1G1; ATP6V1G2; ATP6V1G3; TCIRG1 [PMID 14681455, 32001091, 33065002].